Pathway figure: Pyrimidine biosynthetic pathway in P enicillium spp
Paper: The development of genetic and molecular markers to register and commercialize P enicillium rubens (formerly P enicillium oxalicum) strain 212 as a biocontrol agent. Maria Villarino, et al. Microb Biotechnol. 2016 Jan;9(1):89-99. PMC4720407, Figure 1
Automatic matches of the figure's words to Homo sapiens gene names (unchecked): PDE3B, PDE4A, PDE4C, PDE1B, PDE2A, PDE9A, PC, PDE1C, PDE7A, PDE7B, PDE4B, PDE1A, PDE3A, PDE8A, PDE11A, PDE6B, PDE6A, PDE6C, PDE10A, PDE4D, PDE8B

Caption: Pyrimidine biosynthetic pathway in P enicillium spp. The chart is depicting the genes and enzymes belonging to the pyrimidine biosynthetic pathway in P enicillium chrysogenum (Pc) and P enicillium oxalicum (Po/PDE). Gene designations are indicated on the left and enzyme names are on the right, and A spergillus nidulans gene designation for each step. Each of the products in this pathway is indicated in the squares. Mutations allowing 5‐FOA resistance involved the last two steps prior to UMP biosynthesis.
